EC 4.1.1.49, phosphoenolpyruvate carboxykinase (ATP) (SABIO-RK enzyme)
Other names: ATP:oxaloacetate carboxy-lyase (transphosphorylating; phosphoenolpyruvate-forming); phosphopyruvate carboxylase (ATP); phosphoenolpyruvate carboxylase; phosphoenolpyruvate carboxykinase; phosphoenolpyruvate carboxykinase; phosphopyruvate carboxykinase (adenosine triphosphate); PEP carboxylase; PEP carboxykinase; PEPCK (ATP); PEPK; PEPCK; phosphoenolpyruvic carboxylase; phosphoenolpyruvic carboxykinase; phosphoenolpyruvate carboxylase (ATP); phosphopyruvate carboxykinase; ATP:oxaloacetate carboxy-lyase (transphosphorylating)
Class: Lyases > Carbon-carbon lyases > carboxy-lyases

Reactions measured:
- GTP + Oxaloacetate <-> Phosphoenolpyruvate + CO2 + GDP
- ATP + Oxaloacetate <-> Phosphoenolpyruvate + ADP + CO2
- ITP + Oxaloacetate <-> Phosphoenolpyruvate + CO2 + IDP
- UTP + Oxaloacetate <-> Phosphoenolpyruvate + CO2 + UDP
- CTP + Oxaloacetate <-> Phosphoenolpyruvate + CO2 + CDP
- Tb3+ + PEP carboxykinase <-> Enzyme-ligand complex